Left side:
- gibberellin A12 [gibberellin A12(2−)]: CHEBI:58627; formula C20H26O4, charge -2; SMILES C=C1C[C@]23C[C@H]1CC[C@H]2[C@]1(C)CCC[C@@](C)(C(=O)[O-])[C@H]1[C@@H]3C(=O)[O-]
- 3 x 2-oxoglutarate [2-oxoglutarate(2−)]: CHEBI:16810; formula C5H4O5, charge -2; SMILES O=C([O-])CCC(=O)C(=O)[O-]
- 3 x O2 [dioxygen]: CHEBI:15379; formula O2, charge 0; SMILES O=O
Right side:
- gibberellin A25 [gibberellin A25(3−)]: CHEBI:143959; formula C20H23O6, charge -3; SMILES C=C1C[C@]23C[C@H]1CC[C@H]2[C@]1(C(=O)[O-])CCC[C@@](C)(C(=O)[O-])[C@H]1[C@@H]3C(=O)[O-]
- H2O [water]: CHEBI:15377; formula H2O, charge 0; SMILES O
- H(+) [hydron]: CHEBI:15378; formula H, charge 1; SMILES [H+]
- 3 x succinate [succinate(2−)]: CHEBI:30031; formula C4H4O4, charge -2; SMILES O=C([O-])CCC(=O)[O-]
- 3 x CO2 [carbon dioxide]: CHEBI:16526; formula CO2, charge 0; SMILES O=C=O
Reaction SMILES (left to right): [H][C@@]12CC[C@@H]3C[C@]1(CC3=C)[C@@H](C(=O)[O-])[C@@]1([H])[C@@]2(C)CCC[C@@]1(C)C(=O)[O-].O=C([O-])CCC(=O)C(=O)[O-].O=C([O-])CCC(=O)C(=O)[O-].O=C([O-])CCC(=O)C(=O)[O-].O=O.O=O.O=O>>[H][C@@]12CC[C@@H]3C[C@]1(CC3=C)[C@@H](C(=O)[O-])[C@@]1([H])[C@@]2(C(=O)[O-])CCC[C@@]1(C)C(=O)[O-].O=C([O-])CCC(=O)[O-].O=C([O-])CCC(=O)[O-].O=C([O-])CCC(=O)[O-].O=C=O.O=C=O.O=C=O.[H]O[H].[H+]
Status: approved, chemically balanced.

Enzymes curated in Swiss-Prot (2 proteins, 1 organisms):
- Arabidopsis thaliana (Mouse-ear cress): GA20OX2, Gibberellin 20 oxidase 2 (Q39111; physiological direction left-to-right; experimental; PMID:7630935); GA20OX3, Gibberellin 20 oxidase 3 (Q39112; physiological direction left-to-right; experimental; PMID:7630935)

Literature: PMID:7765793, PMID:9177256, PMID:7630935

These participants make up RHEA:60768: gibberellin A12 + 3 2-oxoglutarate + 3 O2 = gibberellin A25 + 3 succinate + 3 CO2 + H2O + H(+)
Gene Ontology function: GO:0045544 gibberellin 20-oxidase activity
Comment: Multistep reaction: RHEA:60776 + RHEA:60780 + RHEA:60784
